A KEGG ortholog group

Pathways:
- ABC transporters (map02010)

Functional classification:
- KEGG Orthology (KO) > Brite Hierarchies > Protein families: signaling and cellular processes > Transporters
- Enzymes > 7. Translocases > 7.6  Catalysing the translocation of other compounds > 7.6.2  Linked to the hydrolysis of a nucleoside triphosphate > 7.6.2.15  ABC-type thiamine transporter
- Transporters > ABC transporters, prokaryotic type > Mineral and organic ion transporters > Thiamine transporter

The ortholog described above: thiamine transport system ATP-binding protein
KEGG ortholog K02062
Symbol: thiQ
EC: 7.6.2.15

Genes in model organisms:
- Escherichia coli K-12 MG1655: thiQ

Cross-references:
- COG: COG3840
- GO: 0048502
- TC: 3.A.1.19

References:
- Webb E et al. thiBPQ encodes an ABC transporter required for transport of thiamine and thiamine pyrophosphate in Salmonella typhimurium. J Biol Chem 273:8946-50 (1998) PMID:9535878
